Organism: Deinococcus deserti VCD115
Source: RegPrecise 3
Regulator type: Transcription factor
Regulation mode: repressor (activator)
Size: 14 genes in 3 operons
Method: comparative genomics reconstruction; positions are relative to the first gene's start codon

Regulated operons:
- carB. Site: TGCATAACCATACA at -62 (score 4.6). Genes: carB (Deide_00700): Carbamoyl-phosphate synthase large chain (EC 6.3.5.5).
- argG-PF04978-COG3153-COG3153-argH-argA-argA-argA-Deide_00800-carA. Sites: TGTATAGCTATGCG at -155 (score 5); CGCATAACCATTCA at -134 (score 4.1). Genes: argG (Deide_00720): Argininosuccinate synthase (EC 6.3.4.5); PF04978 (Deide_00730): Conserved hypothetical protein; COG3153 (Deide_00740): Putative N-acetyltransferase; COG3153 (Deide_00750): Putative N-acetyltransferase; argH (Deide_00760): Argininosuccinate lyase (EC 4.3.2.1); argA (Deide_00770): N-acetylglutamate synthase (EC 2.3.1.1); argA (Deide_00780): N-acetylglutamate synthase (EC 2.3.1.1); argA (Deide_00790): N-acetylglutamate synthase (EC 2.3.1.1); Deide_00800: Hypothetical protein; carA (Deide_00810): putative Carbamoyl-phosphate synthase small chain,(Carbamoyl- phosphate synthetase glutamine chain).
- argF-yfcD-argC. Site: TGCATACTTACACA at -166 (score 4.3). Genes: argF (Deide_07060): Ornithine carbamoyltransferase (EC 2.1.3.3); yfcD (Deide_07070): Putative NUDIX hydrolase; argC (Deide_07080): N-acetyl-gamma-glutamyl-phosphate reductase (EC 1.2.1.38).

Regulon: ArgR regulon
Biological process: Arginine biosynthesis
Effector: Arginine
Regulator family: ArgR
Regulator locus tag: Deide_01490
Regulog: ArgR - Deinococcus-Thermus
